Ankrah2021 - Genome scale metabolic model of Drosophila gut microbe Lactobacillus brevis (BioModels MODEL2002040005): Inositol phosphate metabolism
Organism: Levilactobacillus brevis
2 reactions and 2 genes.

reaction | equation | compartment | EC | gene rule | PMID
MI1PP: Myo-inositol 1-phosphatase | H2O + 1D-myo-Inositol 1-phosphate -> myo-Inositol + Phosphate | cytoplasm | 3.1.3.25 | LbDm2_2546 | -
INS2D: Inositol 2-dehydrogenase | myo-Inositol + NAD+ -> 2-Inosose + H+ + NADH | cytoplasm | 1.1.1.18 | LbDm2_0862 | -

Genes: LbDm2_0862, LbDm2_2546